Category: BED ZF
Organism: Homo sapiens
Source: Lambert2018, binding domain

Members (11):
- FAM200B, FAM200C, SCAND3, SGSM2, ZBED1, ZBED2, ZBED3, ZBED4, ZBED5, ZBED6, ZFTA